NKRF: innate immunity interactions
Curated in InnateDB. Organism: Homo sapiens.

- Complex of 11 interactors (physical association). anti tag coimmunoprecipitation, epithelial cell, embryonic kidney cell line, PMID 21903422
- NOS2 interacts with NKRF (physical association; NOS2 dna). electrophoretic mobility supershift assay, epithelial cell of lung, lung adenocarcinoma cell line, PMID 12381793